Lactate utilization

Functional roles, each with the reactions it catalyses.

D-lactate dehydrogenase (EC 1.1.1.28)
  2 Cytochrome c3+ + D-Lactate <=> Pyruvate + 2 Cytochrome c2+ (rxn00146)
  NAD + D-Lactate <=> NADH + Pyruvate + H+ (rxn00500)
  D-Lactate + Ubiquinone-8 => Pyruvate + Ubiquinol-8 (rxn08783)
L-lactate dehydrogenase (EC 1.1.1.27)
  2 Cytochrome c3+ + L-Lactate <=> Pyruvate + 2 Cytochrome c2+ (rxn00145)
  NAD + L-Lactate <=> NADH + Pyruvate + H+ (rxn00499)
  L-Lactate + Ubiquinone-8 => Pyruvate + Ubiquinol-8 (rxn08792)
  L-Lactate + Menaquinone 8 <=> Pyruvate + Menaquinol 8 (rxn08793)
L-lactate permease
  H+ [outside] + L-Lactate [outside] <=> H+ [inside] + L-Lactate [inside] (rxn05602)

Class: Carbohydrates > Organic acids